Organism: Homo sapiens

Steps, following the curated links (steps without a link are placed after those that make their inputs):

(1) PLK1 binds FOXM1
PLK1 polo-box domain (PBD) binds a consensus sequence S-pS/pT-P/X in the transactivation domain (TAD) of FOXM1 after the threonine T611 (T596 in FOXM1B isoform) in this sequence is phosphorylated by cyclin-dependent kinase(s). PLK1 may also bind to another consensus site in the TAD of FOXM1, which involves CDK-phosphorylated serine S693 (S678 in FOXM1B isoform) (Fu et al. 2008).
p-T611-FOXM1 + p-T210-PLK1 -> p-T611-FOXM1:p-T210-PLK1
Takes place in: nucleoplasm
Where:
  p-T611-FOXM1: with O-phospho-L-threonine at 611
  p-T210-PLK1: with O-phospho-L-threonine at 210
  p-T611-FOXM1:p-T210-PLK1 = complex of p-T611-FOXM1, p-T210-PLK1
PMID: 19160488
Follows, from another pathway: CCNA:CDK1/2 complexes and CCNB1:CDK1 complexes phosphorylate FOXM1; Cytosolic PLK1 translocates to the nucleus
Next: step 2

(2) PLK1 phosphorylates FOXM1
PLK1 phosphorylates FOXM1 on serine residues S730 and S739 (S715 and S724 in FOXM1B isoform) in the C-terminal transactivation domain (TAD). PLK1-mediated phosphorylation of FOXM1 upregulates FOXM1 transcriptional activity and is crucial for FOXM1 function at G2/M transition (Fu et al. 2008).
p-T611-FOXM1:p-T210-PLK1 + 2 ATP -> 2 ADP + p-T210-PLK1 + p-T611,S730,S739-FOXM1
Takes place in: nucleoplasm
Enzyme or catalyst: p-T611-FOXM1:p-T210-PLK1, protein serine/threonine kinase activity (EC 2.7.11.-)
Where:
  p-T611,S730,S739-FOXM1: with O-phospho-L-threonine at 611, O-phospho-L-serine at 730, O-phospho-L-serine at 739
PMID: 19160488
Next: step 3, step 9, step 7, step 5, step 11

(3) FOXM1 binds CDC25A promoter
Phosphorylated FOXM1 transcription factor binds the promoter of CDC25A gene and also recruits EP300 (p300) transcriptional coactivator to the promoter (Sullivan et al. 2012). While FOXM1 DNA binding may not depend on phosphorylation, the phosphorylation of the threonine residue T611 (T596 in FOXM1B isoform) is necessary for EP300 recruitment (Major et al. 2004).
p-T611,S730,S739-FOXM1 + CDC25A gene + EP300 -> p-T611,S730,S739-FOXM1:EP300:CDC25A Gene
Takes place in: nucleoplasm
Where:
  p-T611,S730,S739-FOXM1:EP300:CDC25A Gene = complex of p-T611,S730,S739-FOXM1, CDC25A gene, EP300
PMID: 23240008
Next: step 4

(4) FOXM1 stimulates CDC25A transcription
Binding of phosphorylated FOXM1 to CDC25A promoter stimulates CDC25A transcription (Sullivan et al. 2012).
CDC25A gene -> Cdc25A
Takes place in: nucleoplasm
Activated by: p-T611,S730,S739-FOXM1:EP300:CDC25A Gene (active unit: EP300, p-T611,S730,S739-FOXM1)
PMID: 23240008
Leads on, in another pathway, to: CDC25A dephosphorylates CCNA:CDK1; Dephosphorylation of nuclear Cyclin B1:phospho-Cdc2 (Thr 14, Tyr15) complexes by Cdc25 phosphatases

(5) FOXM1 binds CCNB1 promoter
The MuvB complex (consisting of LIN9, LIN37, LIN52, LIN54 and RBBP4), together with MYBL2 (B-MYB), recruits FOXM1 to CHR motifs in the promoter of the CCNB1 (cyclin B1) gene (Sadasivam et al. 2012, Chen et al. 2013).
MYBL2 + p-T611,S730,S739-FOXM1 + MuvB complex + CCNB1 Gene -> p-T611,S730,S739-FOXM1:MuvB:MYBL2:CCNB1 Gene
Takes place in: nucleoplasm
Where:
  MuvB complex = complex of RBBP4, LIN52, LIN37, LIN54, LIN9
  p-T611,S730,S739-FOXM1:MuvB:MYBL2:CCNB1 Gene = complex of MYBL2, p-T611,S730,S739-FOXM1, MuvB complex, CCNB1 Gene
PMID: 23109430, 22391450
Next: step 6

(6) FOXM1 stimulates CCNB1 transcription
FOXM1 bound to the MuvB complex (consisting of LIN9, LIN37, LIN52, LIN54 and RBBP4) and MYBL2 (B-MYB) stimulates CCNB1 (cyclin B1) transcription (Laoukili et al. 2005, Sadasivam et al. 2012).
CCNB1 Gene -> CCNB1
Takes place in: nucleoplasm
Activated by: p-T611,S730,S739-FOXM1:MuvB:MYBL2:CCNB1 Gene (active unit: p-T611,S730,S739-FOXM1, MYBL2, MuvB complex)
PMID: 22391450, 15654331

(7) FOXM1 binds CCNB2 promoter
MuvB complex (consisting of LIN9, LIN37, LIN52, LIN54 and RBBP4), together with MYBL2 (B-MYB) recruits FOMX1 to the CCNB2 (cyclin B2) promoter (Chen et al. 2013).
MYBL2 + p-T611,S730,S739-FOXM1 + CCNB2 Gene + MuvB complex -> p-T611,S730,S739-FOXM1:MuvB:MYBL2:CCNB2 Gene
Takes place in: nucleoplasm
Where:
  p-T611,S730,S739-FOXM1:MuvB:MYBL2:CCNB2 Gene = complex of MYBL2, p-T611,S730,S739-FOXM1, CCNB2 Gene, MuvB complex
PMID: 23109430
Next: step 8

(8) FOXM1 stimulates CCNB2 transcription
FOXM1, bound to the MuvB complex (consisting of LIN9, LIN37, LIN52, LIN54 and RBBP4) and MYBL2 (B-MYB), stimulates CCNB2 (cyclin B2) transcription (Chen et al. 2013).
CCNB2 Gene [nucleoplasm] -> CCNB2 [cytosol]
Activated by: p-T611,S730,S739-FOXM1:MuvB:MYBL2:CCNB2 Gene [nucleoplasm] (active unit: p-T611,S730,S739-FOXM1, MYBL2, MuvB complex)
PMID: 23109430
Leads on, in another pathway, to: Formation of Cyclin B:Cdc2 complexes

(9) FOXM1 binds CENPF promoter
FOXM1, possibly in cooperation with other transcription factors, binds the promoter of the CENPF gene (Laoukili et al. 2005).
CENPF Gene + p-T611,S730,S739-FOXM1 -> p-T611,S730,S739-FOXM1:CENPF Gene
Takes place in: nucleoplasm
Where:
  p-T611,S730,S739-FOXM1:CENPF Gene = complex of CENPF Gene, p-T611,S730,S739-FOXM1
PMID: 15654331
Next: step 10

(10) FOXM1 stimulates CENPF transcription
FOXM1 stimulates the transcription of the kinetochore protein CENPF. FOXM1-depleted cells have reduced CENPF levels, leading to the misalignment of mitotic chromosomes (Laoukili et al. 2005).
CENPF Gene [nucleoplasm] -> CENPF [cytosol]
Activated by: p-T611,S730,S739-FOXM1:CENPF Gene [nucleoplasm] (active unit: p-T611,S730,S739-FOXM1)
PMID: 15654331

(11) FOXM1 binds PLK1 promoter
MuvB complex, consisting of LIN9, LIN37, LIN52, LIN54 and RBBP4, together with MYBL2 (B-MYB), recruits FOXM1 to CHR (cell cycle genes homology regions) motifs in the promoter of PLK1 gene (Sadasivam et al. 2012, Chen et al. 2013).
MYBL2 + PLK1 Gene + p-T611,S730,S739-FOXM1 + MuvB complex -> p-T611,S730,S739-FOXM1:MuvB:MYBL2:PLK1 Gene
Takes place in: nucleoplasm
Where:
  p-T611,S730,S739-FOXM1:MuvB:MYBL2:PLK1 Gene = complex of MYBL2, PLK1 Gene, p-T611,S730,S739-FOXM1, MuvB complex
PMID: 23109430, 22391450
Next: step 12

(12) FOXM1 stimulates PLK1 transcription
FOXM1 bound to the MuvB complex (consisting of LIN9, LIN37, LIN52, LIN54 and RBBP4) and MYBL2 (B-MYB) stimulates PLK1 transcription. This creates a positive feedback loop, where PLK1 phosphorylates and activates FOXM1 (Fu et al. 2008), while FOXM1 transcriptional activity results in increased PLK1 levels. MuvB and FOXM1 may persist on the PLK1 promoter throughout G2, while MYBL2 may gradually dissociate from the PLK1 promoter due to proteasome-mediated degradation initiated when MYBL2 is phosphorylated by CCNA (cyclin A)-associated CDKs (Sadasivam et al. 2012).
PLK1 Gene [nucleoplasm] -> PLK1 [cytosol]
Activated by: p-T611,S730,S739-FOXM1:MuvB:MYBL2:PLK1 Gene [nucleoplasm] (active unit: p-T611,S730,S739-FOXM1, MYBL2, MuvB complex)
PMID: 19160488, 22391450
Leads on, in another pathway, to: Phosphorylation of Cyclin B1 in the CRS domain; BORA binds PLK1 and AURKA; Recruitment of Plk1 to centrosomes

(13) Activation of Cdc25C
PLK1 phosphorylates CDC25C on serine residue S198. In addition to catalytically activating CDC25C, PLK1-mediated phosphorylation also results in the nuclear accumulation of CDC25C (Toyoshima-Morimoto et al. 2002). It has been shown that Xenopus polo homolog, Plx1, directly phosphorylates and activates Cdc25C, which in turn dephosphorylates and activates Cdc2. This step is critical for the onset of mitosis. Since Plx1-dependent Cdc25C phosphorylation occurs in the absence of Cdc2 activity, it is likely that Plx1 is a triggering kinase, which leads to the activation of Cdc2 and therefore the normal onset of mitosis (Kumagai and Dunphy 1996).
Cdc25C + ATP -> p-S198-CDC25C + ADP
Takes place in: cytosol
Enzyme or catalyst: p-T210-PLK1, protein serine/threonine kinase activity (EC 2.7.11.-)
Where:
  p-S198-CDC25C: with O-phospho-L-serine at 198
PMID: 8703070, 11408585, 11897663
Follows, from another pathway: TP53 and E2F4 inhibit CDC25C expression
Leads on, in another pathway, to: Translocation of Cdc25 to the nucleus; Translocation of active Cdc25C to the nucleus

(14) Inactivation of Wee1 kinase
*Plk1 is shown to phosphorylate Wee1A, an event that is likely critical for recognition and ubiquitination of Wee1A by SCF and therefore for the subsequent degradation of Wee1A . **Plk1 phosphorylates Wee1A at S53, creating the second phosphodegron, PD53. ** Evidence also exists in budding yeast that the budding yeast polo homolog Cdc5 directly phosphorylates and down-regulate the budding yeast Wee1 ortholog Swe1. Thus, polo kinase-dependent phosphorylation and degradation of Wee1A (or Swe1) is likely conserved throughout evolution and is critical for normal mitotic entry.
Wee1 + ATP -> ADP + p-S53-WEE1
Takes place in: nucleoplasm
Enzyme or catalyst: p-T210-PLK1, protein serine/threonine kinase activity (EC 2.7.11.-)
Where:
  p-S53-WEE1: with O-phospho-L-serine at 53
PMID: 8515817, 15037762, 15070733, 7681363
Follows, from another pathway: Cytosolic PLK1 translocates to the nucleus
Leads on, in another pathway, to: Dephosphorylation of nuclear Cyclin B1:phospho-Cdc2 (Thr 14, Tyr15) complexes by Cdc25 phosphatases

(15) Inactivation of Myt1 kinase
At mitotic entry Plk1 phosphorylates and inhibits Myt1 activity. Cyclin B1-bound Cdc2, which is the target of Myt1, functions in a feedback loop and phosphorylates and further inhibits Myt1.
ATP + PKMYT1 -> ADP + p-PKMYT1
Takes place in: nucleoplasm
Enzyme or catalyst: p-T210-PLK1, protein serine/threonine kinase activity (EC 2.7.11.-)
Where:
  p-PKMYT1: with phosphorylated residue
PMID: 12738781, 15692562
Follows, from another pathway: Cytosolic PLK1 translocates to the nucleus
Leads on, in another pathway, to: Dephosphorylation of cytoplasmic Cyclin B1/B2:phospho-Cdc2 (Thr 14, Tyr 15) complexes by CDC25B

Participating genes (16): CCNB1, CCNB2, CDC25A, CDC25C, CENPF, EP300, FOXM1, LIN37, LIN52, LIN54, LIN9, MYBL2, PKMYT1, PLK1, RBBP4, WEE1

These steps make up the pathway: Polo-like kinase mediated events
Reactome R-HSA-156711; GO: regulation of cell cycle (GO:0051726)

Parent pathway: G2/M Transition

At mitotic entry, Plk1 phosphorylates and activates Cdc25C phosphatase, whereas it phosphorylates and down-regulates Wee1A (Watanabe et al. 2004). Plk1 also phosphorylates and inhibits Myt1 activity (Sagata 2005). Cyclin B1-bound Cdc2, which is the target of Cdc25C, Wee1A, and Myt1, functions in a feedback loop and phosphorylates the latter components (Cdc25C, Wee1A, Myt1). The Cdc2- dependent phosphorylation provides docking sites for the polo-box domain of Plk1, thus promoting the Plk1-dependent regulation of these components and, as a result, activation of Cdc2-Cyclin B1.
PLK1 phosphorylates and activates the transcription factor FOXM1 which stimulates the expression of a number of genes needed for G2/M transition, including PLK1, thereby creating a positive feedback loop (Laoukili et al. 2005, Fu et al. 2008, Sadasivam et al. 2012, Chen et al. 2013).
PMID: 19160488, 23109430, 22391450, 15070733, 15692562, 15654331